Reaction: hexadecanedioyl-CoA (MNXM1101299) + (R)-carnitine (MNXM1105737) + H(+) (MNXM1) = CoA (MNXM727276) + O-(15-carboxypentadecanoyl)carnitine (MNXM738244)
Mass and charge balanced.

The same reaction in each source database:
- BiGG: Coenzyme A + Hexadecanedioic Acid Mono-L-Carnitine Ester = L-Carnitine + Hexadecanedioyl Coenzyme A

Names: Production of Hexadecanedioylcarnitine

Source identifiers: BiGG C16DCc
MetaNetX MNXR155003
